MNXR193081: reaction in the MetaNetX namespace

Reaction: CO2 + N,O-dimethylhydroxylamine + 4-bromoaniline = Metobromuron + H2O
Mass and charge balanced.
EC numbers: 3.5.1.M20; 3.5.1.M21

The same reaction in each source database:
- MetaCyc RXN-21373: metobromuron + H2O => N,O-dimethylhydroxylamine + CO2 + 4-bromoaniline
